MNXR186110: phenylalanine(histidine) transaminase

Reaction: L-alanine (MNXM1105732) = L-histidine (MNXM1107769) + pyruvate (MNXM23)
Not balanced or not checked.
Compounds:
- L-alanine (MNXM1105732; chebi:57972), C3H7NO2, charge 0, SMILES C[C@H]([NH3+])C(=O)[O-]
- L-histidine (MNXM1107769; chebi:57595), C6H9N3O2, charge 0, SMILES [NH3+][C@@H](CC1=CNC=N1)C(=O)[O-]
- pyruvate (MNXM23; chebi:15361), C3H3O3, charge -1, SMILES CC(=O)C(=O)[O-]
EC numbers: 2.6.1.58 (phenylalanine(histidine) transaminase)

The same reaction in each source database:
- ModelSEED rxn45106: Pyruvate + L-Histidine = L-Alanine
